RDH5 (retinol dehydrogenase 5 (11-cis/9-cis))
Signalling relations curated in SPIKE. Organism: Homo sapiens.

- Interacts with: RGR (IP) [PMID 16189514]; RLBP1 (IP) [PMID 16189514]